EC 3.4.17.23: angiotensin-converting enzyme 2 (BRENDA) (part 3 of 10)
Reaction: angiotensin II + H2O = angiotensin-(1-7) + L-phenylalanine

Substrates and products (continued):
- 7-methoxycoumarin-4-acetyl-Ala-Pro-Lys-(2,4-dinitrophenyl)-OH + H2O -> ?; Rattus norvegicus [Trask 2010]
- 7-methoxycoumarin-4-acetyl-Arg-Pro-Pro-Gly-Phe-Ser-Ala-Phe-Lys-(2,4-dinitrophenyl)-OH + H2O -> ?; Mus musculus, Rattus norvegicus [Fraga-Silva 2010]
- 7-methoxycoumarin-4-acetyl-Tyr-Val-Ala-Asp-Ala-Pro-Lys-(2,4-dinitrophenyl)-OH + H2O -> ?; Mus musculus, Rattus norvegicus [Fraga-Silva 2010]
- angiotensin I + H2O -> angiotensin-(1-9) + Leu; Homo sapiens, Mus musculus, Rattus norvegicus [Zisman 2003, Rice 2004, Warner 2004, Danilczyk 2004, Zhong 2008, Keidar 2007, Imai 2007, Koitka 2008, Garabelli 2008, Lambert 2008b, Wiener 2007, Rushworth 2008, Oudit 2009]
- angiotensin I + H2O -> angiotensin-(1-9) + Leu (C-terminal bond between His-Leu is cleaved); Homo sapiens [Dales 2002]
- angiotensin I + H2O -> angiotensin-(1-9) + Leu (no angiotensin-converting activity, i.e. no conversion of the decapeptide angiotensin I to the octapeptide angiotensin II); Homo sapiens [Donoghue 2000]
- angiotensin I + H2O -> angiotensin-(1-9) + Leu (poor affinity); Homo sapiens [Lambert 2008a]
- angiotensin I + H2O -> angiotensin-(1-9) + Leu (the affinity for Ang-I is poor in comparison with ACE, therefore the conversion of Ang-I to Ang-(1-9) is not of physiological importance, except maybe under conditions in which ACE activity is inhibited); Homo sapiens [Xia 2008]
- angiotensin I + H2O -> angiotensin-(1-9) + Leu (wild-type and truncated mutant); Homo sapiens [Tipnis 2000]
- angiotensin II + H2O -> angiotensin(1-7) + L-Phe; Homo sapiens, Mus musculus, Rattus norvegicus [Takahashi 2010, Xia 2009, Han 2010]
- angiotensin II + H2O -> angiotensin(1-7) + L-Phe (cleavage of angiotensin II analogue is minimally affected by the binding of the SARS-CoV-2 spike protein); Homo sapiens [Kiseleva 2021]
- angiotensin II + H2O -> angiotensin(1-7) + L-Phe (i.e. Asp-Arg-Val-Tyr-Ile-His-Pro-Phe, detection of myocardial ACE2 activity by surface enhanced laser desorption lionization time of flight mass spectroscopy, SELDI-TOF-MS; product: i.e. Asp-Arg-Val-Tyr-Ile-His-Pro); Rattus norvegicus [Zhao 2010]
- angiotensin II + H2O -> angiotensin(1-7) + L-Phe (i.e. Asp-Arg-Val-Tyr-Ile-His-Pro-Phe; product: i.e. Asp-Arg-Val-Tyr-Ile-His-Pro); Rattus norvegicus, Mus musculus [Huang 2010, Fraga-Silva 2010]
- angiotensin II + H2O -> angiotensin-(1-7) + L-Phe; Homo sapiens [Clayton 2009]
- angiotensin II + H2O -> angiotensin-(1-7) + L-phenylalanine; Mus musculus [Grobe 2013]
- angiotensin II + H2O -> angiotensin-(1-7) + Phe; Homo sapiens, Rattus norvegicus, Mus musculus [Rice 2004, Warner 2004, Danilczyk 2004, Douglas 2004, Elased 2006, Trask 2007, Li 2008, Joyner 2007, Ho 2007, Deaton 2008, Zhong 2008, Keidar 2007, Imai 2007, Koitka 2008, Imai 2008, Guy 2008, Garabelli 2008, Elased 2008, Lew 2008, Lambert 2008b, Yamazato 2007, Der Sarkissian 2008, Ye 2006, Rella 2006, Herath 2007]
- angiotensin II + H2O -> angiotensin-(1-7) + Phe; further papers [Mores 2008, Fukushi 2007, Herath. C.B.; Lubel 2009, Rushworth 2008, Xia 2008, Oudit 2009]
- angiotensin II + H2O -> angiotensin-(1-7) + Phe (400fold higher activity than with angiotensin I); Homo sapiens [Vickers 2002]
- angiotensin II + H2O -> angiotensin-(1-7) + Phe (ACE2 has approximately a 400fold greater affinity for Ang-II than Ang-I); Homo sapiens [Xia 2008]
- angiotensin II + H2O -> angiotensin-(1-7) + Phe (efficient cleavage); Homo sapiens [Lambert 2008a]
- angiotensin II + H2O -> angiotensin-(1-7) + Phe (preferred substrate); Homo sapiens [Zisman 2003]
- angiotensin II + H2O -> angiotensin-(1-7) + Phe (primary substrate); Mus musculus [Wiener 2007]
- angiotensin II + H2O -> angiotensin-(1-7) + Phe (wild-type and truncated mutant); Homo sapiens [Tipnis 2000]
- angiotensin II + H2O => angiotensin-(1-7) + Phe; Homo sapiens [Guy 2003]
- angiotensin IV + H2O -> VYIHP + Phe; Homo sapiens [Warner 2004]
- angiotensin-(3-8) + H2O => angiotensin-(3-7) + Phe; Homo sapiens [Guy 2003]
- angiotensin-(4-8) + H2O => angiotensin-(4-7) + Phe; Homo sapiens [Guy 2003]
- angiotensin-(5-8) + H2O => angiotensin-(5-7) + Phe; Homo sapiens [Guy 2003]
- apelin 17 + H2O -> ?; Homo sapiens [Wang 2016]
- apelin-13 + H2O -> ?; Homo sapiens [Lambert 2008a]
- apelin-13 + H2O -> ? (high catalytic efficiency); Mus musculus, Rattus norvegicus [Keidar 2007]
- apelin-13 + H2O -> apelin-12 + Phe; Homo sapiens [Vickers 2002]
- apelin-13 + H2O -> QRPRLSHKGPMP + Phe; Homo sapiens, Rattus norvegicus [Warner 2004, Danilczyk 2004, Koitka 2008]
- apelin-36 + H2O -> ?; Homo sapiens [Warner 2004, Danilczyk 2004]
- apelin-36 + H2O -> ? (high catalytic efficiency); Mus musculus, Rattus norvegicus [Keidar 2007]
- apelin-36 + H2O -> apelin-35 + Phe; Homo sapiens, Rattus norvegicus [Vickers 2002, Koitka 2008]
- beta-casomorphin + H2O -> ?; Mus musculus, Rattus norvegicus [Keidar 2007]
- beta-casomorphin + H2O -> YPFVEP + Ile; Homo sapiens [Warner 2004, Danilczyk 2004]
- casomorphin + H2O -> ?; Rattus norvegicus [Koitka 2008]
- des-Arg10-Lys-bradykinin + H2O -> KRPPGFSP + Phe; Rattus norvegicus [Koitka 2008]
- des-Arg9-bradykinin + H2O -> ?; Mus musculus, Rattus norvegicus [Keidar 2007]
- des-Arg9-bradykinin + H2O -> ? (ACE2 cleavage of des-Arg9-bradykinin substrate analogue is markedly accelerated by SARS-CoV-2 infection); Homo sapiens [Kiseleva 2021]
- des-Arg9-bradykinin + H2O -> bradykinin (1-7) + Phe; Rattus norvegicus [Koitka 2008]
- des-Arg9-bradykinin + H2O -> RPPGFSP + Phe; Homo sapiens [Warner 2004, Danilczyk 2004]
- dynorphin A + H2O -> ?; Mus musculus, Rattus norvegicus [Keidar 2007, Koitka 2008]
- dynorphin A 1-13 + H2O => dynorphin A 1-12 + Lys; Homo sapiens [Vickers 2002]
- dynorphin A(1-13) + H2O -> YGGFLRRIRPKL + Lys; Homo sapiens [Warner 2004, Danilczyk 2004]
- ghrelin + H2O -> ?; Homo sapiens [Warner 2004]
- ghrelin + H2O => ghrelin minus C-terminal amino acid + arginine; Homo sapiens [Vickers 2002]
- kinetensin + H2O -> ?; Rattus norvegicus [Koitka 2008]
- KRPPGSPF + H2O => KRPPGSP + Phe (i.e. Lys-des-Arg-bradykinin); Homo sapiens [Vickers 2002]
- Lys-des-Arg9 bradykinin + H2O -> KRPPGFSP + Phe; Homo sapiens [Warner 2004, Danilczyk 2004]
- Lys-des-Arg9-bradykinin + H2O -> ?; Mus musculus, Rattus norvegicus [Keidar 2007]
- neocasomorphin + H2O => neocasomorphin minus C-terminal amino acid + isoleucine; Homo sapiens [Vickers 2002]
- neurotensin + H2O -> ?; Mus musculus, Rattus norvegicus [Keidar 2007]
- neurotensin 1-13 + H2O -> ?; Rattus norvegicus [Koitka 2008]
- neurotensin(1-11) + H2O -> pELYENKPRRP + Tyr; Homo sapiens [Warner 2004]
- neurotensin(1-8) + H2O -> pELYENKP + Arg; Homo sapiens [Warner 2004]
- neurotensin-(1-8) + H2O => neurotensin-(1-7) + arginine; Homo sapiens [Vickers 2002]
- pyr-apelin 13 + H2O -> ?; Homo sapiens [Wang 2016]
- RPPGSPF + H2O => RPPGSP + Phe (i.e. des-Arg-bradykinin; product: i.e. des-Arg-bradykinin-(1-7)); Homo sapiens [Yan 2003, Vickers 2002]
- SARS-coronavirus S1 protein + H2O -> ?; Homo sapiens, Mus musculus, Felis silvestris, Rattus norvegicus [Guo 2008]
- TBC5046 + H2O => o-aminobenzoic acid-des-Arg-bradykinin-(1-7) + 3-nitrophenylalanine (synthetic fluorogenic peptide, i.e. des-Arg-bradykinin with N-terminal o-aminobenzoic acid and a 3-nitrophenylalanine instead of Phe at the C-terminus); Homo sapiens [Yan 2003]
- YPVEPFI + H2O => YPVEPF + Ile (i.e. beta-casomorphin); Homo sapiens [Vickers 2002]

Metals and ions:
- metalloprotease; Homo sapiens [Donoghue 2000]
- no effect of Br-; Homo sapiens [Vickers 2002]
- Cl- (ACE2 activity is regulated by chloride ions. The presence of chloride increases the hydrolysis of angiotensin I by ACE2, but inhibits cleavage of the vasoconstrictor angiotensin II); Homo sapiens [Rushworth 2008]
- Cl- (binding ligands are Tyr207 and Arg514, possible model for chloride activation, effect is substrate dependent: activation with angiotensin I and (7-methoxycoumarin-4-yl)acetyl-APK(2,4-dinitrophenyl)-OH, inhibition with angiotensin II); Homo sapiens [Guy 2003]
- Cl- (enhances activity by about 10fold); Homo sapiens [Vickers 2002]
- Cl- (required, highest activity at 1.5 M NaCl); Homo sapiens [Yan 2003]
- F- (enhances activity by about 10fold); Homo sapiens [Vickers 2002]
- Zinc (zinc carboxypeptidase); Homo sapiens [Clayton 2009]
- Zn2+; Rattus norvegicus, Mus musculus [Trask 2010, Fraga-Silva 2010]
- Zn2+ (contains zinc-binding consensus sequence HEXXH, amino acids 374-378, zinc-binding protease); Homo sapiens [Dales 2002]
- Zn2+ (dependent); Homo sapiens [Lambert 2008a]
- Zn2+ (metallopeptidase); Homo sapiens, Mus musculus, Rattus norvegicus [Xia 2008]
- Zn2+ (zinc metalloprotease); Homo sapiens, Rattus norvegicus [Bindom 2009]
- Zn2+ (zinc-binding motif HEXXH and third zinc ligand glutamate402, contains zinc-binding consensus sequence HEXXH, amino acids 374-378, zinc-binding protease); Homo sapiens [Tipnis 2000]
- Zn2+ (zinc-binding motif HEXXH and third zinc ligand glutamate402, zinc-binding protease); Homo sapiens [Guy 2003]

Activators (+):
- ACE2 activity in plasma is not altered by ibuprofen treatment; Mus musculus [de Bruin 2022]
- ACE2 activity is not regulated by ibuprofen, flurbiprofen, etoricoxib or paracetamol; Homo sapiens [de Bruin 2022]
- no activation by PD123319, an angiotensin II type 2 antagonist; Mus musculus [Xia 2009]
- 8-[[2-(dimethylamino)ethyl]amino]-5-(hydroxymethyl)-9-oxo-9H-xanthen-2-yl 4-methylbenzenesulfonate (enhances ACE2 activity in a dose-dependent manner and causes considerable reductions in blood pressure and a striking reversal of cardiac and renal fibrosis in the spontaneously hypertensive rat model of hypertension); Rattus norvegicus [Hernandez Prada 2008]
- all-trans retinoic acid; Oryctolagus cuniculus [Zulli 2008]
- D-glucose (incubation of cells in high D-glucose increases ACE2 activity); Mus musculus [Xiao 2014]
- losartan (a specific angiotensin II receptor antagonist, is a well-known antihypertensive drug with a potential role in positively regulating ACE2 in the lung); Rattus norvegicus [Han 2010]
- losartan (an angiotensin II type 1 receptor blocker, increases central ACE2 activity. Losartan also restores brain ACE2 activity in transgenic RA mice, overview); Mus musculus [Xia 2009]
- resorcinolnaphthalein (enhances ACE2 activity in a dose-dependent manner); Rattus norvegicus [Hernandez Prada 2008]
- SARS-CoV-2 (ACE2 cleavage of des-Arg9-bradykinin substrate analogue is markedly accelerated by SARS-CoV-2 infection, while cleavage of angiotensin II analogue is minimally affected by the binding of spike protein); Homo sapiens [Kiseleva 2021]
- XNT (activates ACE2, reduces platelet attachment to injured vessels, reduces thrombus size, and prolonges the time for complete vessel occlusion in mice. Thrombus area is reduced by 60%, whereas time for thrombus formation is prolonged by 45% in XNT-treated mice); Mus musculus [Fraga-Silva 2010]
- XNT (treatment at 10 mg/kg resultes in a 30% attenuation of thrombus formation in the SHR); Rattus norvegicus [Fraga-Silva 2010]

Inhibitors (-):
- ACE-2 mRNA and activity are severely downregulated in lung fibrosis; Homo sapiens, Mus musculus, Rattus norvegicus [Li 2008]
- ACE2 activity in plasma is not altered by ibuprofen treatment; Mus musculus [de Bruin 2022]
- ACE2 activity is not regulated by ibuprofen, flurbiprofen, etoricoxib or paracetamol; Homo sapiens [de Bruin 2022]
- ACE2 is insensitive to ACE inhibitors; Rattus norvegicus [Huang 2010]
- GM6001 does not have any effect on the activity of ACE2 and little effect on basal shedding of ACE2; Homo sapiens [Lambert 2008b]
- carboxylalkyl compounds cilazaprilat, indolaprilat, perindoprilat, quinaprilat and spiraprilat, the thiol compounds rentiapril and zofenapril, and the phosphoryl compounds ceranopril and fosinoprilat fail to inhibit the hydrolysis of either angiotensin I or angiotensin II by ACE2 at concentrations that abolished activity of EC 3.4.15.1; Homo sapiens [Rice 2004]
- central angiotensin II type 1 receptors reduce ACE2 expression/activity in hypertensive mice; Mus musculus [Xia 2009]
- chronic cigarette smoke administration causes an reduction in ACE2 activity and increases angiotensin II levels in the lung; Rattus norvegicus [Han 2010]
- construction of 6 constrained peptide libraries, selected from peptide libraries displayed on phage, peptides, 21-27 amino acids, with inhibitory effects on the enzyme, specificity and stability, selection of inhibitory sequence motifs, best CXPXRXXPWXXC, overview; Homo sapiens [Huang 2003]
- inhibitors of SARS-CoV-2:ACE2 binding; Homo sapiens [Ahmad 2021]
- no inhibition by captopril; Homo sapiens [Donoghue 2000]
- no inhibition by enalaprilat; Homo sapiens [Zisman 2003]
- no inhibition by lisinopril; Homo sapiens [Guy 2003]
- no inhibition by lisinopril, no inhibition by captopril, no inhibition by enalaprilat; Homo sapiens [Dales 2002]
- not inhibited by Ca2+, Cd2+, Co2+, Mg2+, Mn2+, and Zn2+; Homo sapiens [Lew 2008]
- not inhibited by captopri and lisinopril; Homo sapiens [Lambert 2008a]
- not inhibited by captopril and benzyloxycarbonyl-Pro-Pro; Mus musculus [Elased 2008]
- not inhibited by rentiapril, ceranopril, indolaprilat, zofenoprilat, spiraprilat, quinaprilat, perindoprilat, fosinoprilat, cilazaprilat, captopril, lisinopril, and enalaprilat; Homo sapiens [Rella 2006]
- rampiril does not influence the mRNA content in renal tubules; Rattus norvegicus [Tikellis 2003]
- the Spike protein of the SARS-coronavirus reduces ACE2 expression; Mus musculus [Imai 2008]
- (2S)-3-(biphenyl-4-yl)-2-((3S)-2-mercapto-3-methylpentanamido)propanoic acid; Homo sapiens [Deaton 2008]
- (2S)-3-biphenyl-4-yl-2-[(2-methyl-2-sulfanylpropanoyl)amino]propanoic acid; Homo sapiens [Deaton 2008]
- (2S)-3-biphenyl-4-yl-2-[(2-sulfanylpropanoyl)amino]propanoic acid; Homo sapiens [Deaton 2008]
- (2S)-3-biphenyl-4-yl-2-[(sulfanylacetyl)amino]propanoic acid; Homo sapiens [Deaton 2008]
- (2S)-3-biphenyl-4-yl-2-[[(2R)-2-sulfanylbutanoyl]amino]propanoic acid; Homo sapiens [Deaton 2008]
- (2S)-3-biphenyl-4-yl-2-[[(2R)-3-methyl-2-sulfanylbutanoyl]amino]propanoic acid; Homo sapiens [Deaton 2008]
- (2S)-3-biphenyl-4-yl-2-[[(2R)-3-phenyl-2-sulfanylpropanoyl]amino]propanoic acid; Homo sapiens [Deaton 2008]
- (2S)-3-biphenyl-4-yl-2-[[(2S)-2-phenyl-2-sulfanylacetyl]amino]propanoic acid; Homo sapiens [Deaton 2008]
- (2S)-3-biphenyl-4-yl-2-[[(2S)-2-sulfanylhexanoyl]amino]propanoic acid; Homo sapiens [Deaton 2008]
- (2S)-3-biphenyl-4-yl-2-[[(2S)-3-phenyl-2-sulfanylpropanoyl]amino]propanoic acid; Homo sapiens [Deaton 2008]
- (2S)-3-biphenyl-4-yl-2-[[cyclobutyl(sulfanyl)acetyl]amino]propanoic acid; Homo sapiens [Deaton 2008]
- (S)-3-(biphenyl-4-yl)-2-((2R,3R)-2-mercapto-3-methylpentanamido)propanoic acid; Homo sapiens [Deaton 2008]
- (S)-3-(biphenyl-4-yl)-2-((R)-2-cyclohexyl-2-mercaptoacetamido)propanoic acid; Homo sapiens [Deaton 2008]
- (S)-3-(biphenyl-4-yl)-2-((R)-2-cyclopentyl-2-mercaptoacetamido)propanoic acid; Homo sapiens [Deaton 2008]
- (S)-3-(biphenyl-4-yl)-2-((R)-2-mercapto-3-(naphthalen-2-yl)propanamido)propanoic acid; Homo sapiens [Deaton 2008]
- (S)-3-(biphenyl-4-yl)-2-((R)-2-mercapto-4,4-dimethylpentanamido)propanoic acid; Homo sapiens [Deaton 2008]
- (S)-3-(biphenyl-4-yl)-2-((R)-2-mercapto-4-methylpentanamido)propanoic acid; Homo sapiens [Deaton 2008]
- (S)-3-(biphenyl-4-yl)-2-((R)-2-mercapto-4-phenylbutanamido)propanoic acid; Homo sapiens [Deaton 2008]
- (S)-3-(biphenyl-4-yl)-2-((R)-3-cyclohexyl-2-mercaptopropanamido)propanoic acid; Homo sapiens [Deaton 2008]
- (S,S)-2-[1-carboxy-2-[3-(3,5-dichlorobenzyl)-3H-inidazol-4-yl]-ethylamino]-4-methylpentanoic acid (MLN-4760); Homo sapiens [Lambert 2008a]
- (S,S)-2-{1-carboxy-2-[3-(3,5-dichlorobenzyl)-3H-imidazol-4-yl]-ethylamino}-4-methylpentanoic acid (i.e MLN-4760); Homo sapiens [Towler 2004]
- 1,3,8-trihydroxy-6-methylanthraquinone (1,3,8-trihydroxy-6-methylanthraquinone (emodin) blocks interaction between the SARS corona virus spike protein and its receptor angiotensin-converting enzyme 2, 94.12% inhibition at 0.05 mM); Homo sapiens [Ho 2007]
- 1,4-bis-(1-anthraquinonylamino)-anthraquinone (slight inhibition); Homo sapiens [Ho 2007]
- 1,8,dihydroxy-3-carboxyl-9,10-anthraquinone (1,8,dihydroxy-3-carboxyl-9,10-anthraquinone (rhein) exhibits slight inhibition); Homo sapiens [Ho 2007]
- 1N-08795 (90% inhibition at 0.2 mM); Homo sapiens [Rella 2006]
- 1N-26923 (93% inhibition at 0.2 mM); Homo sapiens [Rella 2006]
- 1N-27714 (89% inhibition at 0.2 mM); Homo sapiens [Rella 2006]
- 1N-28616 (93% inhibition at 0.2 mM); Homo sapiens [Rella 2006]
- 1S-90995 (11% inhibition at 0.2 mM); Homo sapiens [Rella 2006]
- 1S-91206 (75% inhibition at 0.2 mM); Homo sapiens [Rella 2006]
- 2-[(2-carboxy-3-phenyl-propyl)-hydroxy-phosphinoyl]-pyrrolidine-1-carboxylic acid benzyl ester; Homo sapiens [Mores 2008]
- 2-[(2-carboxy-4-methyl-pentyl)-hydroxy-phosphinoyl]-pyrrolidine-1-carboxylic acid benzyl ester; Homo sapiens [Mores 2008]
- 2-[(2-carboxy-propyl)-hydroxy-phosphinoyl]-pyrrolidine-1-carboxylic acid benzyl ester; Homo sapiens [Mores 2008]
- 2-benzyl-3-(hydroxy-pyrrolidin-2-yl-phosphinoyl)-propionic acid; Homo sapiens [Mores 2008]
- 2-benzyl-3-[(1-benzyloxycarbonylamino-2-phenyl-ethyl)-hydroxy-phosphinoyl]-propionic acid; Homo sapiens [Mores 2008]
- 2-benzyl-3-[(1-benzyloxycarbonylamino-3-methyl-butyl)-hydroxy-phosphinoyl]-propionic acid; Homo sapiens [Mores 2008]
- 2-benzyl-3-[(1-benzyloxycarbonylamino-ethyl)-hydroxy-phosphinoyl]-propionic acid; Homo sapiens [Mores 2008]
- 2-methylphenyl-benzylsuccinic acid; Homo sapiens [Dales 2002]
- 3,4-dimethylphenyl-benzylsuccinic acid; Homo sapiens [Dales 2002]
- 3,5-dichloro-benzylsuccinate; Homo sapiens [Dales 2002]
- 3,5-dimethylphenyl-benzylsuccinic acid; Homo sapiens [Dales 2002]
- 3-([1-[2-acetylamino-3-(1H-imidazol-4-yl)-propionyl]-pyrrolidin-2-yl]-hydroxy-phosphinoyl)-2-(3-phenyl-isoxazol-5-ylmethyl)-propionic acid; Homo sapiens [Mores 2008]
- 3-([1-[2-acetylamino-3-(1H-imidazol-4-yl)-propionyl]-pyrrolidin-2-yl]-hydroxy-phosphinoyl)-2-benzyl-propionic acid; Homo sapiens [Mores 2008]
- 3-([1-[2-acetylamino-3-(1H-imidazol-4-yl)-propionylamino]-3-methyl-butyl]-hydroxy-phosphinoyl)-2-(3-phenyl-isoxazol-5-ylmethyl)-propionic acid; Homo sapiens [Mores 2008]
- 3-([1-[2-acetylamino-3-(1H-imidazol-4-yl)-propionylamino]-3-methyl-butyl]-hydroxy-phosphinoyl)-2-benzyl-propionic acid; Homo sapiens [Mores 2008]
- 3-([1-[2-acetylamino-3-(4-hydroxy-phenyl)-propionyl]-pyrrolidin-2-yl]-hydroxy-phosphinoyl)-2-benzyl-propionic acid; Homo sapiens [Mores 2008]
- 3-[(1-amino-2-phenyl-ethyl)-hydroxy-phosphinoyl]-2-benzylpropionic acid; Homo sapiens [Mores 2008]
- 3-[(1-amino-3-methyl-butyl)-hydroxy-phosphinoyl]-2-benzylpropionic acid; Homo sapiens [Mores 2008]
- 3-[(1-amino-ethyl)-hydroxy-phosphinoyl]-2-benzyl-propionic acid; Homo sapiens [Mores 2008]
- 3-[[1-(2-acetylamino-3-methyl-butyryl)-pyrrolidin-2-yl]-hydroxy-phosphinoyl]-2-benzyl-propionic acid; Homo sapiens [Mores 2008]
- 3-[[1-(2-acetylamino-3-phenyl-propionyl)-pyrrolidin-2-yl]-hydroxy-phosphinoyl]-2-benzyl-propionic acid; Homo sapiens [Mores 2008]
- 3-[[1-(2-acetylamino-4-methyl-pentanoyl)-pyrrolidin-2-yl]-hydroxy-phosphinoyl]-2-(3-phenyl-isoxazol-5-ylmethyl)-propionic acid; Homo sapiens [Mores 2008]
- 3-[[1-(2-acetylamino-4-methyl-pentanoyl)-pyrrolidin-2-yl]-hydroxy-phosphinoyl]-2-benzyl-propionic acid; Homo sapiens [Mores 2008]
- 3-[[1-(2-acetylamino-4-methyl-pentanoylamino)-2-phenylethyl]-hydroxy-phosphinoyl]-2-benzyl-propionic acid; Homo sapiens [Mores 2008]
- 3-[[1-(2-acetylamino-6-amino-hexanoyl)-pyrrolidin-2-yl]-hydroxy-phosphinoyl]-2-benzyl-propionic acid; Homo sapiens [Mores 2008]
- 3-[[1-(2-acetylamino-propionyl)-pyrrolidin-2-yl]-hydroxyphosphinoyl]-2-benzyl-propionic acid; Homo sapiens [Mores 2008]
- 3-methylphenyl-benzylsuccinic acid; Homo sapiens [Dales 2002]
- 3S-95223 (40% inhibition at 0.2 mM); Homo sapiens [Rella 2006]
- 4-acetylamino-5-[2-[(2-carboxy-3-phenyl-propyl)-hydroxyphosphinoyl]-pyrrolidin-1-yl]-5-oxo-pentanoic acid; Homo sapiens [Mores 2008]
- 4-methylphenyl-benzylsuccinic acid; Homo sapiens [Dales 2002]
- 4-nitrophenyl-benzylsuccinic acid; Homo sapiens [Dales 2002]
- 4S-14713 (70% inhibition at 0.2 mM); Homo sapiens [Rella 2006]
- 4S-16659 (76% inhibition at 0.2 mM); Homo sapiens [Rella 2006]
- 5,7-dihydroxyflavone (5,7-dihydroxyflavone (chrysin) is a weak inhibitor); Homo sapiens [Ho 2007]
- 5115980 (1% inhibition at 0.2 mM); Homo sapiens [Rella 2006]
- 6-gingerol (inhibition of the ACE2 enzyme); Homo sapiens [Ahmad 2021]
- 7490938 (20% inhibition at 0.2 mM); Homo sapiens [Rella 2006]
- 7850455 (20% inhibition at 0.2 mM); Homo sapiens [Rella 2006]
- 7857351 (27% inhibition at 0.2 mM); Homo sapiens [Rella 2006]
- 7870029 (11% inhibition at 0.2 mM); Homo sapiens [Rella 2006]
- Ac-GDYSHCSPLRYYPWWKCTYPDPEGGG-NH2 (strong inhibition, most potent inhibitory peptide, i.e. DX600); Homo sapiens [Huang 2003]
- Ac-GDYSHCSPLRYYPWWPDPEGGG-NH2 (i.e. DX600); Homo sapiens [Stewart 2009]
- amentoflvaone (inhibitor of SARS-CoV-2-(receptor binding domain):ACE2 complex); Homo sapiens [Ahmad 2021]
- andrographolide (inhibition of the ACE2 enzyme); Homo sapiens [Ahmad 2021]
- angiotensin I; Homo sapiens [Dales 2002, Warner 2004]
- angiotensin II C-terminal analogs (screening of a library of angiotensin II C-terminal analogs identifies a number of tetrapeptides with increased ACE2 inhibition, and identifies residues critical to the binding of angiotensin II to the active site of ACE2); Homo sapiens [Clayton 2009]
- anthraquinone (slight inhibition); Homo sapiens [Ho 2007]
- apigenin (inhibition of the ACE2 enzyme); Homo sapiens [Ahmad 2021]
- arbidol (inhibitor of SARS-CoV-2-(receptor binding domain):ACE2 complex); Homo sapiens [Ahmad 2021]
- artemisnin (inhibition of the ACE2 enzyme); Homo sapiens [Ahmad 2021]
- asparoside C (inhibitor of SARS-CoV-2-(receptor binding domain):ACE2 complex); Homo sapiens [Ahmad 2021]
- AY-NH2 (inhibitor of SARS-CoV-2-(receptor binding domain):ACE2 complex); Homo sapiens [Ahmad 2021]
- benzylsuccinate (essentially abolishes the formation of Ang(1-9) by ACE2); Mus musculus [Garabelli 2008]
- Benzylsuccinic acid; Homo sapiens [Dales 2002]
- Berberine (inhibition of the ACE2 enzyme); Homo sapiens [Ahmad 2021]

References:
[Yan 2003] Yan, Z.H.; Ren, K.J.; Wang, Y.; Chen, S.; Brock, T.A.; Rege, A.A. Development of intramolecularly quenched fluorescent peptides as substrates of angiotensin-converting enzyme 2 (2003), Anal. Biochem., 312, 141-147.
[Guy 2003] Guy, J.L.; Jackson, R.M.; Acharya, K.R.; Sturrock, E.D.; Hooper, N.M.; Turner, A.J. Angiotensin-converting enzyme-2 (ACE2): comparative modeling of the active site, specificity requirements, and chloride dependence (2003), Biochemistry, 42, 13185-13192.
[Donoghue 2000] Donoghue, M.; Hsieh, F.; Baronas, E.; Godbout, K.; Gosselin, M.; Stagliano, N.; Donovan, M.; Woolf, B.; Robison, K.; Jeyaseelan, R.; Breitbart, R.E.; Acton, S. A novel angiotensin-converting enzyme-related carboxypeptidase (ACE2) converts angiotensin I to angiotensin 1-9 (2000), Circ. Res., 87, E1-9.
[Zisman 2003] Zisman, L.S.; Keller, R.S.; Weaver, B.; Lin, Q.; Speth, R.; Bristow, M.R.; Canver, C.C. Increased angiotensin-(1-7)-forming activity in failing human heart ventricles: evidence for upregulation of the angiotensin-converting enzyme homologue ACE2 (2003), Circulation, 108, 1707-1712.
[Tikellis 2003] Tikellis, C.; Johnston, C.I.; Forbes, J.M.; Burns, W.C.; Burrell, L.M.; Risvanis, J.; Cooper, M.E. Characterization of renal angiotensin-converting enzyme 2 in diabetic nephropathy (2003), Hypertension, 41, 392-397.
[Dales 2002] Dales, N.A.; Gould, A.E.; Brown, J.A.; Calderwood, E.F.; Guan, B.; Minor, C.A.; Gavin, J.M.; Hales, P.; Kaushik, V.K.; Stewart, M.; Tummino, P.J.; Vickers, C.S.; Ocain, T.D.; Patane, M.A. Substrate-based design of the first class of angiotensin-converting enzyme-related carboxypeptidase (ACE2) inhibitors (2002), J. Am. Chem. Soc., 124, 11852-11853.
[Tipnis 2000] Tipnis, S.R.; Hooper, N.M.; Hyde, R.J.; Christie, G.; Karran, E.; Turner, A.J. A humen homolog of angiotensin converting enzyme - cloning and functional expression as a captopril-insensitive carboxypeptidase (2000), J. Biol. Chem., 275, 33238-33243.
[Vickers 2002] Vickers, C.; Hales, P.; Kaushik, V.; Dick, L.; Gavin, J.; Tang, J.; Godbout, K.; Parsons, T.; Baronas, E.; Hsieh, F.; Acton, S.; Patane, M.; Nichols, A.; Tummino, P. Hydrolysis of biological peptides by human angiotensin-converting enzyme-related carboxypeptidase (2002), J. Biol. Chem., 277, 14838-14843.
[Huang 2003] Huang, L.; Sexton, D.J.; Skogerson, K.; Devlin, M.; Smith, R.; Sanyal, I.; Parry, T.; Kent, R.; Enright, J.; Wu, Q.L.; Conley, G.; DeOliveira, D.; Morganelli, L.; Ducar, M.; Wescott, C.R.; Ladner, R.C. Novel peptide inhibitors of angiotensin-converting enzyme 2 (2003), J. Biol. Chem., 278, 15532-15540.
[Rice 2004] Rice, G.I.; Thomas, D.A.; Grant, P.J.; Turner, A.J.; Hooper, N.M. Evaluation of angiotensin-converting enzyme (ACE), its homologue ACE2 and neprilysin in angiotensin peptide metabolism (2004), Biochem. J., 383, 45-51.
[Warner 2004] Warner, F.J.; Smith, A.I.; Hooper, N.M.; Turner, A.J. Angiotensin-converting enzyme-2: a molecular and cellular perspective (2004), Cell. Mol. Life Sci., 61, 2704-2713.
[Danilczyk 2004] Danilczyk, U.; Eriksson, U.; Oudit, G.Y.; Penninger, J.M. Physiological roles of angiotensin-converting enzyme 2 (2004), Cell. Mol. Life Sci., 61, 2714-2719.
[Douglas 2004] Douglas, G.C.; OBryan, M.K.; Hedger, M.P.; Lee, D.K.; Yarski, M.A.; Smith, A.I.; Lew, R.A. The novel angiotensin-converting enzyme (ACE) homolog, ACE2, is selectively expressed by adult Leydig cells of the testis (2004), Endocrinology, 145, 4703-4711.
[Elased 2006] Elased, K.M.; Cunha, T.S.; Gurley, S.B.; Coffman, T.M.; Morris, M. New mass spectrometric assay for angiotensin-converting enzyme 2 activity (2006), Hypertension, 47, 1010-1017.
[Trask 2007] Trask, A.J.; Averill, D.B.; Ganten, D.; Chappell, M.C.; Ferrario, C.M. Primary role of angiotensin-converting enzyme-2 in cardiac production of angiotensin-(1-7) in transgenic Ren-2 hypertensive rats (2007), Am. J. Physiol. Heart Circ. Physiol., 292, H3019-H3024.
[Li 2008] Li, X.; Molina-Molina, M.; Abdul-Hafez, A.; Uhal, V.; Xaubet, A.; Uhal, B.D. Angiotensin converting enzyme-2 is protective but downregulated in human and experimental lung fibrosis (2008), Am. J. Physiol. Lung Cell Mol. Physiol., 295, L178-185.
[Joyner 2007] Joyner, J.; Neves, L.A.; Granger, J.P.; Alexander, B.T.; Merrill, D.C.; Chappell, M.C.; Ferrario, C.M.; Davis, W.P.; Brosnihan, K.B. Temporal-spatial expression of ANG-(1-7) and angiotensin-converting enzyme 2 in the kidney of normal and hypertensive pregnant rats (2007), Am. J. Physiol. Regul. Integr. Comp. Physiol., 293, R169-R177.
[Ho 2007] Ho, T.Y.; Wu, S.L.; Chen, J.C.; Li, C.C.; Hsiang, C.Y. Emodin blocks the SARS coronavirus spike protein and angiotensin-converting enzyme 2 interaction (2007), Antiviral Res., 74, 92-101.
[Lambert 2008a] Lambert, D.W.; Hooper, N.M.; Turner, A.J. Angiotensin-converting enzyme 2 and new insights into the renin-angiotensin system (2008), Biochem. Pharmacol., 75, 781-786.
[Deaton 2008] Deaton, D.N.; Gao, E.N.; Graham, K.P.; Gross, J.W.; Miller, A.B.; Strelow, J.M. Thiol-based angiotensin-converting enzyme 2 inhibitors: P1 modifications for the exploration of the S1 subsite (2008), Bioorg. Med. Chem. Lett., 18, 732-737.
[Zhong 2008] Zhong, J.C.; Yu, X.Y.; Lin, Q.X.; Li, X.H.; Huang, X.Z.; Xiao, D.Z.; Lin, S.G. Enhanced angiotensin converting enzyme 2 regulates the insulin/Akt signalling pathway by blockade of macrophage migration inhibitory factor expression (2008), Br. J. Pharmacol., 153, 66-74.
[Keidar 2007] Keidar, S.; Kaplan, M.; Gamliel-Lazarovich, A. ACE2 of the heart: From angiotensin I to angiotensin (1-7) (2007), Cardiovasc. Res., 73, 463-469.
[Imai 2007] Imai, Y.; Kuba, K.; Penninger, J.M. Angiotensin-converting enzyme 2 in acute respiratory distress syndrome (2007), Cell. Mol. Life Sci., 64, 2006-2012.
[Koitka 2008] Koitka, A.; Cooper, M.E.; Thomas, M.C.; Tikellis, C. Angiotensin converting enzyme 2 in the kidney (2008), Clin. Exp. Pharmacol. Physiol., 35, 420-425.
[Imai 2008] Imai, Y.; Kuba, K.; Penninger, J.M. The discovery of angiotensin-converting enzyme 2 and its role in acute lung injury in mice (2008), Exp. Physiol., 93, 543-548.
[Zulli 2008] Zulli, A.; Rai, S.; Buxton, B.F.; Burrell, L.M.; Hare, D.L. Co-localization of angiotensin-converting enzyme 2-, octomer-4- and CD34-positive cells in rabbit atherosclerotic plaques (2008), Exp. Physiol., 93, 564-569.
[Guy 2008] Guy, J.L.; Lambert, D.W.; Turner, A.J.; Porter, K.E. Functional angiotensin-converting enzyme 2 is expressed in human cardiac myofibroblasts (2008), Exp. Physiol., 93, 579-588.
[Garabelli 2008] Garabelli, P.J.; Modrall, J.G.; Penninger, J.M.; Ferrario, C.M.; Chappell, M.C. Distinct roles for angiotensin-converting enzyme 2 and carboxypeptidase A in the processing of angiotensins within the murine heart (2008), Exp. Physiol., 93, 613-621.
[Elased 2008] Elased, K.M.; Cunha, T.S.; Marcondes, F.K.; Morris, M. Brain angiotensin-converting enzymes: role of angiotensin-converting enzyme 2 in processing angiotensin II in mice (2008), Exp. Physiol., 93, 665-675.
[Lew 2008] Lew, R.A.; Warner, F.J.; Hanchapola, I.; Yarski, M.A.; Manohar, J.; Burrell, L.M.; Smith, A.I. Angiotensin-converting enzyme 2 catalytic activity in human plasma is masked by an endogenous inhibitor (2008), Exp. Physiol., 93, 685-693.
[Lambert 2008b] Lambert, D.W.; Clarke, N.E.; Hooper, N.M.; Turner, A.J. Calmodulin interacts with angiotensin-converting enzyme-2 (ACE2) and inhibits shedding of its ectodomain (2008), FEBS Lett., 582, 385-390.
[Yamazato 2007] Yamazato, M.; Yamazato, Y.; Sun, C.; Diez-Freire, C.; Raizada, M.K. Overexpression of angiotensin-converting enzyme 2 in the rostral ventrolateral medulla causes long-term decrease in blood pressure in the spontaneously hypertensive rats (2007), Hypertension, 49, 926-931.
[Der Sarkissian 2008] Der Sarkissian, S.; Grobe, J.L.; Yuan, L.; Narielwala, D.R.; Walter, G.A.; Katovich, M.J.; Raizada, M.K. Cardiac overexpression of angiotensin converting enzyme 2 protects the heart from ischemia-induced pathophysiology (2008), Hypertension, 51, 712-718.
[Ye 2006] Ye, M.; Wysocki, J.; William, J.; Soler, M.J.; Cokic, I.; Batlle, D. Glomerular localization and expression of angiotensin-converting enzyme 2 and angiotensin-converting enzyme: implications for albuminuria in diabetes (2006), J. Am. Soc. Nephrol., 17, 3067-3075.
[Wiener 2007] Wiener, R.S.; Cao, Y.X.; Hinds, A.; Ramirez, M.I.; Williams, M.C. Angiotensin converting enzyme 2 is primarily epithelial and is developmentally regulated in the mouse lung (2007), J. Cell. Biochem., 101, 1278-1291.
[Rella 2006] Rella, M.; Rushworth, C.A.; Guy, J.L.; Turner, A.J.; Langer, T.; Jackson, R.M. Structure-based pharmacophore design and virtual screening for novel angiotensin converting enzyme 2 inhibitors (2006), J. Chem. Inf. Model., 46, 708-716.
[Herath 2007] Herath, C.B.; Warner, F.J.; Lubel, J.S.; Dean, R.G.; Jia, Z.; Lew, R.A.; Smith, A.I.; Burrell, L.M.; Angus, P.W. Upregulation of hepatic angiotensin-converting enzyme 2 (ACE2) and angiotensin-(1-7) levels in experimental biliary fibrosis (2007), J. Hepatol., 47, 387-395.
[Mores 2008] Mores, A.; Matziari, M.; Beau, F.; Cuniasse, P.; Yiotakis, A.; Dive, V. Development of potent and selective phosphinic peptide inhibitors of angiotensin-converting enzyme 2 (2008), J. Med. Chem., 51, 2216-2226.
[Fukushi 2007] Fukushi, S.; Mizutani, T.; Sakai, K.; Saijo, M.; Taguchi, F.; Yokoyama, M.; Kurane, I.; Morikawa, S. Amino acid substitutions in the s2 region enhance severe acute respiratory syndrome coronavirus infectivity in rat angiotensin-converting enzyme 2-expressing cells (2007), J. Virol., 81, 10831-10834.
[Guo 2008] Guo, H.; Guo, A.; Wang, C.; Yan, B.; Lu, H.; Chen, H. Expression of feline angiotensin converting enzyme 2 and its interaction with SARS-CoV S1 protein (2008), Res. Vet. Sci., 84, 494-496.
[Herath. C.B.; Lubel 2009] Herath. C.B.; Lubel, J.S.; Jia, Z.; Velkoska, E.; Casley, D.; Brown, L.; Tikellis, C.; Burrell, L.M.; Angus, P.W. Portal pressure responses and angiotensin peptide production in rat liver are determined by relative activity of angiotensin converting enzyme (ACE) and ACE2 (2009), Am. J. Physiol. Gastrointest. Liver Physiol., 297, G98-G106.
[Rushworth 2008] Rushworth, C.A.; Guy, J.L.; Turner, A.J. Residues affecting the chloride regulation and substrate selectivity of the angiotensin-converting enzymes (ACE and ACE2) identified by site-directed mutagenesis (2008), FEBS J., 275, 6033-6042.
[Hernandez Prada 2008] Hernandez Prada, J.A.; Ferreira, A.J.; Katovich, M.J.; Shenoy, V.; Qi, Y.; Santos, R.A.; Castellano, R.K.; Lampkins, A.J.; Gubala, V.; Ostrov, D.A.; Raizada, M.K. Structure-based identification of small-molecule angiotensin-converting enzyme 2 activators as novel antihypertensive agents (2008), Hypertension, 51, 1312-1317.
[Towler 2004] Towler, P.; Staker, B.; Prasad, S.G.; Menon, S.; Tang, J.; Parsons,T.; Ryan, D.; Fisher, M.; Williams, D.; Dales, N.A.; Patane, M.A.; Pantoliano, M.W. ACE2 X-ray structures reveal a large hinge-bending motion important for inhibitor binding and catalysis (2004), J. Biol. Chem., 279, 17996-18007.
[Xia 2008] Xia, H.; Lazartigues, E. Angiotensin-converting enzyme 2 in the brain: properties and future directions (2008), J. Neurochem., 107, 1482-1494.
[Bindom 2009] Bindom, S.M.; Lazartigues, E. The sweeter side of ACE2: physiological evidence for a role in diabetes (2009), Mol. Cell. Endocrinol., 302, 193-202.
[Oudit 2009] Oudit, G.Y.; Imai, Y.; Kuba, K.; Scholey, J.W.; Penninger, J.M. The role of ACE2 in pulmonary diseases - relevance for the nephrologist. (2009), Nephrol. Dial. Transplant., 24, 1362-1365.
[Clayton 2009] Clayton, D.; Hanchapola, I.; Perlmutter, P.; Smith, A.I.; Aguilar, M.I. The active site specificity of angiotensin II converting enzyme 2 investigated through single and multiple residue changes and beta-amino acid substrate analogs (2009), Adv. Exp. Med. Biol., 611, 559-560.
[Trask 2010] Trask, A.J.; Groban, L.; Westwood, B.M.; Varagic, J.; Ganten, D.; Gallagher, P.E.; Chappell, M.C.; Ferrario, C.M. Inhibition of angiotensin-converting enzyme 2 exacerbates cardiac hypertrophy and fibrosis in Ren-2 hypertensive rats (2010), Am. J. Hypertens., 23, 687-693.
[Takahashi 2010] Takahashi, Y.; Haga, S.; Ishizaka, Y.; Mimori, A. Autoantibodies to angiotensin-converting enzyme 2 in patients with connective tissue diseases (2010), Arthritis Res. Ther., 12, R85.
[Huang 2010] Huang, M.L.; Li, X.; Meng, Y.; Xiao, B.; Ma, Q.; Ying, S.S.; Wu, P.S.; Zhang, Z.S. Upregulation of angiotensin-converting enzyme (ACE) 2 in hepatic fibrosis by ACE inhibitors (2010), Clin. Exp. Pharmacol. Physiol., 37, e1-e6.
[Zhao 2010] Zhao, Y.; Yin, H.Q.; Yu, Q.T.; Qiao, Y.; Dai, H.Y.; Zhang, M.X.; Zhang, L.; Liu, Y.F.; Wang, L.C.; Liu, D.S.; Deng, B.P.; Zhang, Y.H.; Pang, C.M.; Song, H.D.; Qu, X.; Jiang, H.; Liu, C.X.; Lu, X.T.; Liu, B.; Gao, F.; Dong, B. ACE2 overexpression improves left ventricular remodeling and function in rats with myocardial infarction (2010), Hum. Gene Ther., 21, 1545-1554.
[Xia 2009] Xia, H.; Feng, Y.; Obr, T.D.; Hickman, P.J.; Lazartigues, E. Angiotensin II type 1 receptor-mediated reduction of angiotensin-converting enzyme 2 activity in the brain impairs baroreflex function in hypertensive mice (2009), Hypertension, 53, 210-216.
[Stewart 2009] Stewart, J.M.; Ocon, A.J.; Clarke, D.; Taneja, I.; Medow, M.S. Defects in cutaneous angiotensin-converting enzyme 2 and angiotensin-(1-7) production in postural tachycardia syndrome (2009), Hypertension, 53, 767-774.
[Fraga-Silva 2010] Fraga-Silva, R.A.; Sorg, B.S.; Wankhede, M.; Dedeugd, C.; Jun, J.Y.; Baker, M.B.; Li, Y.; Castellano, R.K.; Katovich, M.J.; Raizada, M.K.; Ferreira, A.J. ACE2 activation promotes antithrombotic activity (2010), Mol. Med., 16, 210-215.
[Han 2010] Han, S.X.; He, G.M.; Wang, T.; Chen, L.; Ning, Y.Y.; Luo, F.; An, J.; Yang, T.; Dong, J.J.; Liao, Z.L.; Xu, D.; Wen, F.Q. Losartan attenuates chronic cigarette smoke exposure-induced pulmonary arterial hypertension in rats: possible involvement of angiotensin-converting enzyme-2 (2010), Toxicol. Appl. Pharmacol., 245, 100-107.
[Xiao 2014] Xiao, F.; Zimpelmann, J.; Agaybi, S.; Gurley, S.B.; Puente, L.; Burns, K.D. Characterization of angiotensin-converting enzyme 2 ectodomain shedding from mouse proximal tubular cells (2014), PLoS ONE, 9, e85958.
[Grobe 2013] Grobe, N.; Weir, N.M.; Leiva, O.; Ong, F.S.; Bernstein, K.E.; Schmaier, A.H.; Morris, M.; Elased, K.M. Identification of prolyl carboxypeptidase as an alternative enzyme for processing of renal angiotensin II using mass spectrometry (2013), Am. J. Physiol. Cell Physiol., 304, C945-C953 .
[Wang 2016] Wang, W.; McKinnie, S.; Farhan, M.; Paul, M.; McDonald, T.; McLean, B.; Llorens-Cortes, C.; Hazra, S.; Murray, A.; Vederas, J.; Oudit, G. Angiotensin-converting enzyme 2 metabolizes and partially inactivates pyr-apelin-13 and apelin-17 Physiological effects in the cardiovascular system (2016), Hypertension, 68, 365-377 .
[Kiseleva 2021] Kiseleva, A.A.; Troisi, E.M.; Hensley, S.E.; Kohli, R.M.; Epstein, J.A. SARS-CoV-2 spike protein binding selectively accelerates substrate-specific catalytic activity of ACE2 (2021), J. Biochem., 170, 299-306 .
[Ahmad 2021] Ahmad, I.; Pawara, R.; Surana, S.; Patel, H. The Repurposed ACE2 Inhibitors SARS-CoV-2 entry blockers of covid-19 (2021), Top. Curr. Chem., 379, 40 .
[de Bruin 2022] de Bruin, N.; Schneider, A.K.; Reus, P.; Talmon, S.; Ciesek, S.; Bojkova, D.; Cinatl, J.; Lodhi, I.; Charlesworth, B.; Sinclair, S.; Pennick, G.; Laughey, W.F.; Gribbon, P.; Kannt, A.; Schiffmann, S. Ibuprofen, flurbiprofen, etoricoxib or paracetamol do not influence ACE2 expression and activity in vitro or in mice and do not exacerbate in-vitro SARS-CoV-2 infection (2022), Int. J. Mol. Sci., 23, 1049 .